Reaction: prostaglandin F2alpha + Glutaredoxin (oxidized) = prostaglandin H2 + Glutaredoxin (reduced)
Mass and charge balanced.
Compounds:
- prostaglandin F2alpha (MNXM1364070; chebi:57404), C20H33O5, charge -1, SMILES CCCCC[C@H](O)/C=C/[C@@H]1[C@@H](C/C=C\CCCC(=O)[O-])[C@@H](O)C[C@H]1O
- Glutaredoxin (oxidized) (MNXM729075; biggM:grxox), C6H7NO2S2*2, charge 0, SMILES [*]C(=O)C1CSSCC([*])C(=O)N1
- prostaglandin H2 (MNXM730289; chebi:57405), C20H31O5, charge -1, SMILES CCCCC[C@H](O)/C=C/[C@@H]1[C@@H](C/C=C\CCCC(=O)[O-])[C@@H]2C[C@H]1OO2
- Glutaredoxin (reduced) (MNXM741333; biggM:grxrd), C6H9NO2S2*2, charge 0, SMILES [*]C(=O)C(CS)NC(=O)C([*])CS

The same reaction in each source database:
- SABIO-RK: Reduced thioredoxin + Prostaglandin H2 = Oxidized thioredoxin + Prostaglandin F2alpha

Names: prostamide/prostaglandin F2alpha synthase
EC numbers: 1.11.1.20 (prostamide/prostaglandin F2alpha synthase)
Source identifiers: SABIO-RK 15153
MetaNetX MNXR172926
